# xaluritamig
Type: antibody

Targets:
- CD3e [CD3E] (antibody, binding; pKd 8.6; human; PMID 37861452)
- STEAP family member 1 [STEAP1] (antibody, binding; pKd 10.5; human; PMID 37861452)